The FN-dependent matrix survival pathway activated in primary RSF when serum is absent
Matrix Survival Signaling. Eduardo A.C. Almeida, et al. J Cell Biol. 2000 May 1;149(3):741-754. PMC2174844, F8

Model of the FN-dependent matrix survival pathway activated in primary RSF when serum is absent. FN supports the organization of a pro-survival signaling complex based on a FAK/Cas scaffold located at focal adhesion sites. Paxillin (Pax) is thought to participate in the binding of FAK to focal adhesion sites (). Cas is recruited to the survival complex via a FAK PR-1–Cas SH3 interaction. Matrix survival signaling also requires an intact Cas SD. FN-FAK–associated survival signals activate Ras, and are propagated further via a Rac1/Pak1/MKK4/JNK signaling module, with pJNK detected in focal contacts as well as in the nucleus. This pathway is distinct from the serum-dependent survival pathway that is activated when matrix is withdrawn. The latter pathway requires FAK, but it also requires PI3-kinase, whereas the FN-FAK pathway described herein does not.
